Regulon: QsuR regulon
Species: Corynebacterium efficiens YS-314
Database: RegPrecise 3
Biological process: Aromatic amino acid metabolism
Effector: Shikimate; Quinate
Regulator family: LysR
Regulator locus tag: CE0439
Regulog: QsuR - Corynebacteriaceae
Regulator type: Transcription factor
Regulation mode: activator
Size: 5 genes in 2 operons
Method: comparative genomics reconstruction; positions are relative to the first gene's start codon

Regulated operons:
- qsuA-qsuB-qsuC-qsuD. Site: TTTGTACTATAGGTCACA at -267 (score 6.3). Genes: qsuA (CE0440): Predicted quinate/shikimate transporter; qsuB (CE0441): 4-hydroxyphenylpyruvate dioxygenase (EC 1.13.11.27); qsuC (CE0442): 3-dehydroquinate dehydratase II (EC 4.2.1.10); qsuD (CE0443): Quinate/shikimate 5-dehydrogenase.
- qsuR. Site: TGTGACCTATAGTACAAA at -91 (score 6.3). Genes: qsuR (CE0439): Quinate and shikimate utilization transcriptional regulator QsuR, LysR family.
